Methadone
Anura, Comparative Toxicogenomics Database, MeSH D008691

Effects on cell and tissue processes:
- Methadone results in decreased chemical synaptic transmission, in Ganglia, Sympathetic (PMID 6122334)
- Nalorphine inhibits the reaction [Methadone results in decreased chemical synaptic transmission], in Ganglia, Sympathetic (PMID 6122334)
- Naloxone inhibits the reaction [Methadone results in decreased chemical synaptic transmission], in Ganglia, Sympathetic (PMID 6122334)
